ASIC3: pathway-derived functional interactions
Reactome functional interaction network. Organism: Homo sapiens.

- ASIC3 is functionally linked, without direction, to [same complex, shared input] STOML3.
- ASIC3 is inhibited by (-) [inhibition] ASIC4.